Organism: Escherichia coli K-12 MG1655
EC: 3.1.3.7
Location: Cytoplasm. Cell inner membrane; Peripheral membrane protein; Cytoplasmic side (Probable)
General function: Involved in magnesium ion binding
Specific function: Converts 3'(2')-phosphoadenosine 5'-phosphate (PAP) to AMP. May also convert adenosine 3'-phosphate 5'-phosphosulfate (PAPS) to adenosine 5'-phosphosulfate (APS). Has 10000-fold lower activity towards inositol 1,4-bisphosphate (Ins(1,4)P2)

## Metabolites
Adenosine 3',5'-diphosphate; Adenosine monophosphate; Adenosine phosphosulfate; Inorganic phosphate; Phosphate; Phosphoadenosine phosphosulfate; Water

## Gene Ontology
Component: cell part; membrane
Function: binding; catalytic activity; cation binding; hydrolase activity; hydrolase activity, acting on ester bonds; inositol or phosphatidylinositol phosphatase activity; ion binding; magnesium ion binding; metal ion binding; phosphatase activity; phosphoric ester hydrolase activity

## References
PMID 9278503, PMID 7610040, PMID 1856684, PMID 16738553, PMID 2172762, PMID 16682444, PMID 1729235, PMID 7493934, PMID 10224133

Protein: 3'(2'),5'-bisphosphate nucleotidase cysQ (cysQ, b4214, UniProt P22255); also called 3'(2'),5-bisphosphonucleoside 3'(2')-phosphohydrolase, 3'-phosphoadenosine 5'-phosphate phosphatase, PAP phosphatase, DPNPase